A compound

Properties:
- Formula: C5H9NO3
- Exact mass: 131.0582
- Mol weight: 131.13

Reactions:
- this compound + H2O <=> Acetate + beta-Alanine (R00909, EC 3.5.1.21)

Pathways:
- beta-Alanine metabolism (map00410)

The compound described above: N-Acetyl-beta-alanine
KEGG compound C01073

Cross-references:
- CAS: 3025-95-4
- PubChem: 4311
- ChEBI: 16682
- J-GLOBAL: J135.888J
